# Multicomponent signaling complex, anti-CD40 stimulated,(Birc2, Birc3, Cd40, Ikbkg, Map3k1, Traf2, Ube2n)

Organism: Mus musculus
Source: CORUM
Cell line: Splenic B cells
Purification: anti bait coimmunoprecipitation
Reference: PMID 18635759

With anti-MEKK1 as the immunoprecipitating antibody it was shown that the apparent dissociation of the complex was not seen like in the anti-CD40 immunoprecipitated complexes, where the amounts of most complex components declined between 10 and 30 min after stimulation. The results indicate that MAPK signaling, at least by CD40 and other TNFRs, follows a two-stage mechanism based on assembly of a multiprotein complex at the receptor that primes MAP3Ks for activation, but in which kinase activation is delayed until the complex is released to the cytoplasm.

Subunits (7):
- Map3k1 (mitogen-activated protein kinase kinase kinase 1): Mitogen-activated protein kinase kinase kinase 1
- Traf2 (TNF receptor-associated factor 2): TNF receptor-associated factor 2
- Cd40 (CD40 antigen): Tumor necrosis factor receptor superfamily member 5
- Ikbkg (inhibitor of kappaB kinase gamma): NF-kappa-B essential modulator
- Ube2n (ubiquitin-conjugating enzyme E2N): Ubiquitin-conjugating enzyme E2 N
- Birc2 (baculoviral IAP repeat-containing 2): Baculoviral IAP repeat-containing protein 2
- Birc3 (baculoviral IAP repeat-containing 3): Baculoviral IAP repeat-containing protein 3

Functions: MAPK cascade; B cell mediated immunity; B cell differentiation
